MNXR96334: Biotin uptake

Reaction: PMF (MNXM01) [side 1] + biotin (MNXM304) [side 1] = PMF (MNXM01) [side 2] + biotin (MNXM304) [side 2]
Mass and charge balanced. Transport between compartments.
Compounds:
- PMF (MNXM01; mnx:PMF), H, charge 1, SMILES [H+]
- biotin (MNXM304; chebi:57586), C10H15N2O3S, charge -1, SMILES O=C([O-])CCCC[C@@H]1SC[C@@H]2NC(=O)N[C@@H]21

The same reaction in each source database:
- BiGG BTNt2i (Biotin uptake): Biotin [cytosol] + H+ [cytosol] = Biotin [extracellular] + H+ [extracellular]
- BiGG BTNt2ipp (Biotin transport via proton symport (periplasm)): Biotin [cytosol] + H+ [cytosol] = Biotin [periplasm] + H+ [periplasm]
- BiGG BTNt2m (Biotin reversible transport via proton symport, mitochondria): H+ [mitochondrion] + Biotin [mitochondrion] = Biotin [cytosol] + H+ [cytosol]
- ModelSEED rxn09693 (Biotin uptake; BTNt2i): H+ [outside] + BIOT [outside] = H+ [inside] + BIOT [inside]
- VMH BTNt2: h [extracellular] + Biotin [extracellular] => h [cytosol] + Biotin [cytosol]
- VMH BTNt2m: h [cytosol] + Biotin [cytosol] => h [mitochondrion] + Biotin [mitochondrion]
